Organism: Hyphomonas neptunium (strain ATCC 15444)

Sub-pathway: heme A from heme O
Step 1 of 1: Heme A synthase, gene ctaA (HNE_2318), UniProt Q0BZT0, EC 1.17.99.9
  Fe(II)-heme o + 2 A + H2O => Fe(II)-heme a + 2 AH2 [RHEA:63388]
  Cofactors: heme b
  Location: Cell membrane; Multi-pass membrane protein
  Function: Catalyzes the conversion of heme O to heme A by two successive hydroxylations of the methyl group at C8. The first hydroxylation forms heme I, the second hydroxylation results in an unstable dihydroxymethyl group, which spontaneously dehydrates, resulting in the formyl group of heme A.
  Evidence for the pathway: by sequence model

Pathway: heme A biosynthesis (porphyrin-containing compound metabolism) in Hyphomonas neptunium (strain ATCC 15444).
